# Pyruvate dehydrogenase E2 deficiency
KEGG disease H01999
Category: Inherited metabolic disorder

Defects in the pyruvate dehydrogenase (PDH) complex is a major cause of primary lactic acidosis and neurological dysfunction in infancy. Recently, mutations in DLAT, the gene encoding dihydrolipoamide acetyltransferase, the E2 core component of the complex, have been described. Patients are less severely affected than typical patients with E1 mutations. Episodic dystonia was the major neurological manifestation.

Genes:
* DLAT (dihydrolipoamide S-acetyltransferase)

Pathways:
* Glycolysis / Gluconeogenesis (hsa00010)
* Pyruvate metabolism (hsa00620)

Networks:
* Citrate cycle and pyruvate metabolism (nt06031)

Parent group:
* Pyruvate dehydrogenase complex deficiency

Classification:
* Human diseases in ICD-11 classification > 05 Endocrine, nutritional or metabolic diseases > Metabolic disorders > Inborn errors of metabolism > 5C53  Inborn errors of energy metabolism
* Pathway-based classification of diseases > Carbohydrate metabolism > nt06031  Citrate cycle and pyruvate metabolism

Cross-references:
* ICD-11: 5C53.02
* MeSH: C565448
* OMIM: 245348

References:
* Head RA et al. Clinical and genetic spectrum of pyruvate dehydrogenase deficiency: dihydrolipoamide acetyltransferase (E2) deficiency. Ann Neurol 58:234-41 (2005) doi:10.1002/ana.20550
